DAG (Diacylglycerol)
Signalling relations curated in SPIKE. Organism: Homo sapiens.

Upstream: PLC activates (+) DAG [Fukami 2010, PMID 20553968]
Upstream: PI(4,5)P2 activates (+) DAG [Nishizuka 1992, PMID 1411571]
Downstream: DAG activates (+) PRKC [Wang 2003, PMID 12791979] [Colon-Gonzalez 2006, PMID 16861033]
Downstream: DAG activates (+) PRKCB [Nishizuka 1992, PMID 1411571]
Downstream: DAG activates (+) PRKCE [Nishizuka 1992, PMID 1411571]
Downstream: DAG activates (+) PRKCD [Nishizuka 1992, PMID 1411571]
Downstream: DAG activates (+) PRKCA [Nishizuka 1992, PMID 1411571]